Tyrosine metabolism (pathway)

ModelSEED model template for microbial. Each reaction is followed by the functional roles that bring it into a model.

O2 + 2 p-hydroxyphenylpyruvate <=> 2 CO2 + 2 4-Hydroxyphenylacetate (rxn00033; conditional)
NADH + O2 + H+ + 4-Hydroxyphenylacetate <=> H2O + NAD + Homogentisate (rxn01820; conditional)
O2 + Homogentisate <=> H+ + 4-Maleylacetoacetate (rxn01825; conditional)
  requires: homogentisate 1,2-dioxygenase (EC 1.13.11.5)
4-Maleylacetoacetate <=> Fumarylacetoacetate (rxn02276; conditional)
H+ + Fumarate + Acetoacetate <=> H2O + Fumarylacetoacetate (rxn00993; conditional)
H2O2 + 2 L-Diiodotyrosine <=> 2 H2O + T4 + Dehydroalanine (rxn02295; conditional)
  requires: iodide peroxidase (EC 1.11.1.8)
NADH + O2 + H+ + 3-Hydroxyphenylacetate => H2O + NAD + Homoprotocatechuate (rxn02363; conditional)
  requires: 4-hydroxyphenylacetate 3-monooxygenase (EC 1.14.13.3)
O2 + Homoprotocatechuate => H+ + 5-Carboxymethyl-2-hydroxymuconic semialdehyde (rxn02366; conditional)
  requires: 3,4-dihydroxyphenylacetate 2,3-dioxygenase (EC 1.13.11.15)
H2O + NAD + 5-Carboxymethyl-2-hydroxymuconic semialdehyde => NADH + 2 H+ + 5-Carboxymethyl-2-hydroxymuconate (rxn03055; conditional)
  requires: 5-carboxymethyl-2-hydroxymuconate semialdehyde dehydrogenase (EC 1.2.1.60) OR 2-hydroxy-4-carboxymuconate semialdehyde hemiacetal dehydrogenase (EC 1.1.1.312)
5-Carboxymethyl-2-hydroxymuconate <=> 5-Carboxy-2-oxohept-3-enedioate (rxn03040; conditional)
  requires: 5-carboxymethyl-2-hydroxymuconate delta-isomerase (EC 5.3.3.10)
H+ + 5-Carboxy-2-oxohept-3-enedioate => CO2 + 2-Hydroxyhepta-2,4-dienedioate (rxn03041; conditional)
  requires: 5-carboxymethyl-2-oxo-hex-3- ene-1,7-dioate decarboxylase (EC 4.1.1.68)
H2O + 2-Hydroxyhepta-2,4-dienedioate <=> 2,4-Dihydroxyhept-2-enedioate (rxn04706; conditional)
2,4-Dihydroxyhept-2-enedioate => H2O + 2-Oxohept-3-enedioate (rxn02883; conditional)
  requires: 2-oxo-hepta-3-ene-1,7-dioic acid hydratase (EC 4.2.-.-)
2,4-Dihydroxyhept-2-enedioate => Pyruvate + 4-Oxobutanoate (rxn01203; conditional)
  requires: 2,4-dihydroxyhept-2-ene-1,7-dioic acid aldolase (EC 4.1.2.-)
NADP + HPL <=> NADPH + H+ + p-hydroxyphenylpyruvate (rxn02394; conditional)
  requires: (R)-4-hydroxyphenyllactate dehydrogenase (EC 1.1.1.222) OR hydroxyphenylpyruvate reductase (EC 1.1.1.237)
H+ + p-hydroxyphenylpyruvate <=> CO2 + 4-Hydroxyphenylacetaldehyde (rxn02396; conditional)
H2O + NAD + 4-Hydroxyphenylacetaldehyde => NADH + 2 H+ + 4-Hydroxyphenylacetate (rxn01943; conditional)
  requires: 4-hydroxyphenylacetaldehyde dehydrogenase (EC 1.2.1.53)
NADPH + O2 + H+ + 4-Hydroxyphenylacetate <=> H2O + NADP + Homogentisate (rxn01822; conditional)
O2 + H+ + Homogentisate <=> H2O + CO2 + Gentisate aldehyde (rxn01826; conditional)
H2O + NAD + Gentisate aldehyde <=> NADH + 2 H+ + Gentisate (rxn01918; conditional)
H+ + Gentisate <=> CO2 + Quinol (rxn01803; conditional)
p-hydroxyphenylpyruvate <=> 4-Hydroxy-enol-phenylpyruvate (rxn02397; conditional)
  requires: phenylpyruvate tautomerase (EC 5.3.2.1)
L-Dopachrome <=> DHICA (rxn02610; conditional)
H+ + L-Dopachrome <=> CO2 + DHI (rxn02611; gapfilling)
O2 + 2 DHI <=> 2 H2O + 2 Indole-5,6-quinone (rxn03337; conditional)
  requires: monophenol monooxygenase (EC 1.14.18.1)
O2 + Indole-5,6-quinone <=> H2O + Eumelanin (rxn15499; gapfilling)
S-Adenosyl-L-methionine + N-Methyltyramine <=> S-Adenosyl-homocysteine + H+ + Hordenine (rxn02771; conditional)
2-Hydroxyhepta-2,4-dienedioate => 2-Oxohept-3-enedioate (rxn02885; conditional)
  requires: 2-hydroxyhepta-2,4-diene-1,7-dioate isomerase (EC 5.3.3.-)
NAD + Tyrosol <=> NADH + H+ + 4-Hydroxyphenylacetaldehyde (rxn02996; conditional)
  requires: aryl-alcohol dehydrogenase (EC 1.1.1.90)
H2O + NADP + 4-Hydroxyphenylacetaldehyde <=> NADPH + 2 H+ + 4-Hydroxyphenylacetate (rxn01944; conditional)
NADH + O2 + H+ + 4-Hydroxyphenylacetate => H2O + NAD + Homoprotocatechuate (rxn01945; conditional)
  requires: 4-hydroxyphenylacetate 3-monooxygenase (EC 1.14.13.3)
S-Adenosyl-L-methionine + Homoprotocatechuate <=> S-Adenosyl-homocysteine + H+ + Homovanillate (rxn02367; conditional)
NAD + 4-(L-Alanin-3-yl)-2-hydroxy-cis,cis-muconate 6-semialdehyde <=> NADH + H+ + Stizolobate (rxn03153; conditional)
  requires: stizolobate synthase (EC 1.13.11.29)
NADPH + H+ + Stizolobate <=> NADP + 4-(L-Alanin-3-yl)-2-hydroxy-cis,cis-muconate 6-semialdehyde (rxn03154; conditional)
  requires: stizolobate synthase (EC 1.13.11.29)
NAD + 5-(L-Alanin-3-yl)-2-hydroxy-cis,cis-muconate 6-semialdehyde <=> NADH + H+ + Stizolobinate (rxn03155; conditional)
  requires: stizolobinate synthase (EC 1.13.11.30)
NADPH + H+ + Stizolobinate <=> NADP + 5-(L-Alanin-3-yl)-2-hydroxy-cis,cis-muconate 6-semialdehyde (rxn03156; conditional)
  requires: stizolobinate synthase (EC 1.13.11.30)
NAD + 3,4-Dihydroxyphenylethyleneglycol <=> NADH + H+ + 3,4-Dihydroxymandelaldehyde (rxn03333; conditional)
  requires: alcohol dehydrogenase (EC 1.1.1.1)
H2O + NAD + 3,4-Dihydroxymandelaldehyde <=> NADH + 2 H+ + Dihydroxymandelic acid (rxn03335; conditional)
S-Adenosyl-L-methionine + Dihydroxymandelic acid <=> S-Adenosyl-homocysteine + H+ + Vanillylmandelic acid (rxn03339; conditional)
S-Adenosyl-L-methionine + 3,4-Dihydroxyphenylethyleneglycol <=> S-Adenosyl-homocysteine + H+ + 3-Methoxy-4-hydroxyphenylethyleneglycol (rxn03334; conditional)
NADH + O2 + 4-Chlorophenylacetate <=> NAD + Cl- + Homoprotocatechuate (rxn06359; conditional)
H+ + L-Diiodotyrosine + HI <=> I2 + 3-Iodo-L-tyrosine (rxn06542; conditional)
  requires: iodide peroxidase (EC 1.11.1.8)
H2O2 + L-Diiodotyrosine + 3-Iodo-L-tyrosine <=> 2 H2O + Dehydroalanine + T3 (rxn02779; conditional)
  requires: iodide peroxidase (EC 1.11.1.8)
UDP-glucose + Tyrosol <=> UDP + H+ + Salidroside (rxn11646; conditional)
5,6-Indolequinone-2-carboxylic acid <=> Eumelanin (rxn15631; gapfilling)
O2 + 2 L-Tyrosine <=> 2 L-Dopa (rxn00024; conditional)
  requires: catechol oxidase (EC 1.10.3.1)
O2 + 2 L-Dopa <=> 2 H2O + 2 Dopaquinone (rxn00036; conditional)
  requires: catechol oxidase (EC 1.10.3.1)
Dopaquinone <=> H+ + Leucodopachrome (rxn11972; gapfilling)
L-Dopa + L-Dopachrome <=> Dopaquinone + Leucodopachrome (rxn02609; gapfilling)
H2O + L-Tyrosine <=> NH3 + Pyruvate + Phenol (rxn00521; conditional)
  requires: tyrosine phenol-lyase (EC 4.1.99.2)
H+ + L-Tyrosine => CO2 + Tyramine (rxn00529; conditional)
  requires: Aromatic-L-amino-acid decarboxylase (EC 4.1.1.28)
H2O + O2 + Tyramine => NH3 + H2O2 + 4-Hydroxyphenylacetaldehyde (rxn01715; conditional)
  requires: Monoamine oxidase (1.4.3.4) OR monoamine oxidase (EC 1.4.3.4)
L-Tyrosine <=> beta-Tyrosine (rxn00531; conditional)
H2O + 3-Fumarylpyruvate <=> Pyruvate + H+ + Fumarate (rxn00801; conditional)
O2 + L-Tyrosine + Tetrahydrobiopterin <=> H2O + Dihydrobiopterin + L-Dopa (rxn01326; conditional)
O2 + L-Dopa <=> H+ + 4-(L-Alanin-3-yl)-2-hydroxy-cis,cis-muconate 6-semialdehyde (rxn01494; conditional)
  requires: stizolobate synthase (EC 1.13.11.29)
O2 + L-Dopa <=> H+ + 5-(L-Alanin-3-yl)-2-hydroxy-cis,cis-muconate 6-semialdehyde (rxn01495; conditional)
  requires: stizolobinate synthase (EC 1.13.11.30)
2-Oxoglutarate + L-Dopa <=> L-Glutamate + 3-(3,4-Dihydroxyphenyl)pyruvate (rxn01496; conditional)
L-Glutamate + 4-Hydroxyphenylacetyl-CoA <=> CoA + H+ + p-Hydroxyphenylacetylglutamate (rxn03267; conditional)
O2 + L-Tyrosine <=> H2O + Dopaquinone (rxn01497; conditional)
  requires: catechol oxidase (EC 1.10.3.1) OR monophenol monooxygenase (EC 1.14.18.1)
H+ + L-Dopa <=> CO2 + Dopamine (rxn01499; conditional)
O2 + L-Ascorbate + H+ + Dopamine <=> H2O + Dehydroascorbate + Arterenol (rxn01839; conditional)
H2O + O2 + Arterenol <=> NH3 + H2O2 + 3,4-Dihydroxymandelaldehyde (rxn01836; conditional)
H2O + NADP + 3,4-Dihydroxymandelaldehyde <=> NADPH + 2 H+ + Dihydroxymandelic acid (rxn03336; conditional)
S-Adenosyl-L-methionine + Tyramine <=> S-Adenosyl-homocysteine + H+ + N-Methyltyramine (rxn01717; conditional)
S-Adenosyl-L-methionine + Arterenol <=> S-Adenosyl-homocysteine + H+ + L-Adrenaline (rxn01837; conditional)
H2O + O2 + L-Adrenaline <=> H2O2 + Methanamine + 3,4-Dihydroxymandelaldehyde (rxn02087; conditional)
S-Adenosyl-L-methionine + Arterenol <=> S-Adenosyl-homocysteine + H+ + L-Normetanephrine (rxn01838; conditional)
H2O + O2 + L-Normetanephrine <=> NH3 + H2O2 + 3-Methoxy-4-hydroxyphenylglycolaldehyde (rxn03345; conditional)
H2O + NAD + 3-Methoxy-4-hydroxyphenylglycolaldehyde <=> NADH + 2 H+ + Vanillylmandelic acid (rxn03343; conditional)
O2 + Gentisate <=> H+ + Maleylpyruvate (rxn01919; conditional)
  requires: gentisate 1,2-dioxygenase (EC 1.13.11.4)
Maleylpyruvate <=> 3-Fumarylpyruvate (rxn02728; conditional)
H2O2 + H+ + Gentisate <=> H2O + O2 + Gentisate aldehyde (rxn01920; conditional)
  requires: aldehyde oxidase (EC 1.2.3.1)
ATP + CoA + 4-Hydroxyphenylacetate <=> PPi + AMP + 4-Hydroxyphenylacetyl-CoA (rxn01946; conditional)
Glycine + 4-Hydroxyphenylacetyl-CoA <=> CoA + H+ + p-Hydroxyphenylacetylglycine (rxn03268; conditional)
S-Adenosyl-L-methionine + L-Adrenaline <=> S-Adenosyl-homocysteine + H+ + L-Metanephrine (rxn02088; conditional)
H2O + O2 + L-Metanephrine <=> H2O2 + Methanamine + 3-Methoxy-4-hydroxyphenylglycolaldehyde (rxn03346; conditional)
H2O + NADP + 3-Methoxy-4-hydroxyphenylglycolaldehyde <=> NADPH + 2 H+ + Vanillylmandelic acid (rxn03344; conditional)
H2O + NAD + Protocatechuatealdehyde <=> NADH + 2 H+ + Homoprotocatechuate (rxn02364; conditional)
H2O + NADP + Protocatechuatealdehyde <=> NADPH + 2 H+ + Homoprotocatechuate (rxn02365; conditional)
NAD + 3-(3,4-Dihydroxyphenyl)lactate <=> NADH + H+ + 3-(3,4-Dihydroxyphenyl)pyruvate (rxn02419; conditional)
  requires: hydroxyphenylpyruvate reductase (EC 1.1.1.237)
Caffeoyl-CoA + 3-(3,4-Dihydroxyphenyl)lactate <=> CoA + Rosmarinate (rxn02420; conditional)
H2O + O2 + Dopamine <=> NH3 + H2O2 + Protocatechuatealdehyde (rxn02993; conditional)
  requires: monoamine oxidase (EC 1.4.3.4)
S-Adenosyl-L-methionine + Dopamine <=> S-Adenosyl-homocysteine + H+ + 3-Methoxytyramine (rxn02994; conditional)
H2O + O2 + 3-Methoxytyramine <=> NH3 + H2O2 + 3-Methoxy-4-hydroxyphenylacetaldehyde (rxn03342; conditional)
H2O + NAD + 3-Methoxy-4-hydroxyphenylacetaldehyde <=> NADH + 2 H+ + Homovanillate (rxn03340; conditional)
H2O + NADP + 5-Carboxymethyl-2-hydroxymuconic semialdehyde <=> NADPH + 2 H+ + 5-Carboxymethyl-2-hydroxymuconate (rxn03056; conditional)
  requires: 2-hydroxy-4-carboxymuconate semialdehyde hemiacetal dehydrogenase (EC 1.1.1.312)
H2O + NADP + 3-Methoxy-4-hydroxyphenylacetaldehyde <=> NADPH + 2 H+ + Homovanillate (rxn03341; conditional)
H+ + 3-Iodo-L-tyrosine + HI <=> L-Tyrosine + I2 (rxn06409; conditional)
  requires: iodide peroxidase (EC 1.11.1.8)
NADH + H+ + L-Dopa <=> NAD + NH3 + Dihydrocaffeic acid (rxn14069; conditional)
Dihydrocaffeic acid => 3-(3,4-Dihydroxyphenyl)lactate (rxn15818; gapfilling)